Participants:
- a 1,2-diacyl-sn-glycero-3-phospho-1'-(3'-O-L-lysyl)-sn-glycerol [1,2-diacyl-sn-glycero-3-phospho-1'-(3'-O-L-lysyl)-sn-glycerol(1+)] (inside): CHEBI:75792; formula C14H26N2O11PR2, charge 1; SMILES *C(=O)OC[C@H](COP(=O)([O-])OC[C@@H](O)COC(=O)[C@@H]([NH3+])CCCC[NH3+])OC(*)=O
- a 1,2-diacyl-sn-glycero-3-phospho-1'-(3'-O-L-lysyl)-sn-glycerol [1,2-diacyl-sn-glycero-3-phospho-1'-(3'-O-L-lysyl)-sn-glycerol(1+)] (outside): CHEBI:75792; formula C14H26N2O11PR2, charge 1; SMILES *C(=O)OC[C@H](COP(=O)([O-])OC[C@@H](O)COC(=O)[C@@H]([NH3+])CCCC[NH3+])OC(*)=O
Reaction SMILES (left to right): *C(=O)OC[C@H](COP(=O)([O-])OC[C@@H](O)COC(=O)[C@@H]([NH3+])CCCC[NH3+])OC(*)=O>>*C(=O)OC[C@H](COP(=O)([O-])OC[C@@H](O)COC(=O)[C@@H]([NH3+])CCCC[NH3+])OC(*)=O
Status: approved, transport across a membrane, chemically balanced.

Literature: PMID:19915718

These participants make up RHEA:81551: a 1,2-diacyl-sn-glycero-3-phospho-1'-(3'-O-L-lysyl)-sn-glycerol(in) = a 1,2-diacyl-sn-glycero-3-phospho-1'-(3'-O-L-lysyl)-sn-glycerol(out)
